CDK11B: pathway-derived functional interactions
Reactome functional interaction network. Organism: Homo sapiens.

- CDK11B inhibits (-) and is acted on by [activation, inhibition] CARM1, NCOA2.
- CDK11B is acted on by [activation, same complex, shared input] AR.
- CDK11B is acted on by [expression control] ELF1, SRF.
- CDK11B is functionally linked, without direction, to [same complex] CCND3.